RHEA:22500: phenylpropanoylacetyl-CoA synthase

Enzyme classification: EC 2.3.1.218, phenylpropanoylacetyl-CoA synthase
Equation: (E)-feruloyl-CoA + malonyl-CoA + H(+) = (E)-feruloylacetyl-CoA + CO2 + CoA
Left side:
- (E)-feruloyl-CoA [trans-feruloyl-CoA(4−)]: CHEBI:87305; formula C31H40N7O19P3S, charge -4; SMILES COc1cc(/C=C/C(=O)SCCNC(=O)CCNC(=O)[C@H](O)C(C)(C)COP(=O)([O-])OP(=O)([O-])OC[C@H]2O[C@@H](n3cnc4c(N)ncnc43)[C@H](O)[C@@H]2OP(=O)([O-])[O-])ccc1O
- malonyl-CoA [malonyl-CoA(5−)]: CHEBI:57384; formula C24H33N7O19P3S, charge -5; SMILES CC(C)(COP(=O)([O-])OP(=O)([O-])OC[C@H]1O[C@@H](n2cnc3c(N)ncnc32)[C@H](O)[C@@H]1OP(=O)([O-])[O-])[C@@H](O)C(=O)NCCC(=O)NCCSC(=O)CC(=O)[O-]
- H(+) [hydron]: CHEBI:15378; formula H, charge 1; SMILES [H+]
Right side:
- (E)-feruloylacetyl-CoA [trans-feruloylacetyl-CoA(4−)]: CHEBI:142389; formula C33H42N7O20P3S, charge -4; SMILES COc1cc(/C=C/C(=O)CC(=O)SCCNC(=O)CCNC(=O)C(O)C(C)(C)COP(=O)([O-])OP(=O)([O-])OC[C@H]2O[C@@H](n3cnc4c(N)ncnc43)[C@H](O)[C@@H]2OP(=O)([O-])[O-])ccc1O
- CO2 [carbon dioxide]: CHEBI:16526; formula CO2, charge 0; SMILES O=C=O
- CoA [coenzyme A(4−)]: CHEBI:57287; formula C21H32N7O16P3S, charge -4; SMILES CC(C)(COP(=O)([O-])OP(=O)([O-])OC[C@H]1O[C@@H](n2cnc3c(N)ncnc32)[C@H](O)[C@@H]1OP(=O)([O-])[O-])[C@@H](O)C(=O)NCCC(=O)NCCS
Reaction SMILES (left to right): COC1=C(O)C=CC(/C=C/C(=O)SCCNC(=O)CCNC(=O)[C@H](O)C(C)(C)COP(=O)([O-])OP(=O)([O-])OC[C@H]2O[C@@H](N3C=NC4=C3N=CN=C4N)[C@H](O)[C@@H]2OP(=O)([O-])[O-])=C1.CC(C)(COP(=O)([O-])OP(=O)([O-])OC[C@H]1O[C@@H](N2C=NC3=C2N=CN=C3N)[C@H](O)[C@@H]1OP(=O)([O-])[O-])[C@@H](O)C(=O)NCCC(=O)NCCSC(=O)CC(=O)[O-].[H+]>>COC1=CC(/C=C/C(=O)CC(=O)SCCNC(=O)CCNC(=O)C(O)C(C)(C)COP(=O)([O-])OP(=O)([O-])OC[C@H]2O[C@@H](N3C=NC4=C3N=CN=C4N)[C@H](O)[C@@H]2OP(=O)([O-])[O-])=CC=C1O.O=C=O.CC(C)(COP(=O)([O-])OP(=O)([O-])OC[C@H]1O[C@@H](N2C=NC3=C2N=CN=C3N)[C@H](O)[C@@H]1OP(=O)([O-])[O-])[C@@H](O)C(=O)NCCC(=O)NCCS
Status: approved, chemically balanced.
Cross-references: MetaCyc RXN-11221; KEGG R08805

Enzymes curated in Swiss-Prot (1 proteins, 1 organisms):
- Curcuma longa (Turmeric) (Curcuma domestica): DCS, Phenylpropanoylacetyl-CoA synthase (C0SVZ5; experimental; PMID:19258320)

Literature: PMID:11389739, PMID:19622354
